Pathway figure: Therapeutic Effects of Polyphenols on the Treatment of Colorectal Cancer by Regulating Wnt Beta-Catenin Signaling Pathway
Paper: Therapeutic Effects of Polyphenols on the Treatment of Colorectal Cancer by Regulating Wnt β-Catenin Signaling Pathway. Mehran Pashirzad, et al. J Oncol. 2021;2021:3619510. PMC8492275, F1
Text mining of the figure suggests these Homo sapiens genes: APC, CTNNB1, HLA-DRB1

Caption: Schematic showing the therapeutic effects of CUR and RES on various types of colorectal cancer cell lines by regulation of transcription of genes involved in apoptosis and cell proliferation, which is mediated by Wnt β-catenin signaling.
